MPG: innate immunity interactions
Curated in InnateDB. Organism: Homo sapiens.

APP physically associates with MPG (physical association). protein array, PMID 21832049